Reaction catalysed:
- Hydrolysis of the 21-Trp-|-Val-22 bond in big endothelin to form endothelin 1
Cofactors recorded on its proteins: Zn(2+) (11)

Swiss-Prot proteins (11 in 5 organisms):
- Bos taurus (Bovine): ECE1 (P42891), ECE2 (F1N476), EEF1AKMT4-ECE2 (P0DPE2)
- Cavia porcellus (Guinea pig): ECE1 (P97739)
- Homo sapiens (Human): ECE1 (P42892), ECE2 (P0DPD6), EEF1AKMT4-ECE2 (P0DPD8)
- Mus musculus (Mouse): Ece1 (Q4PZA2), Ece2 (B2RQR8), Eef1akmt4-Ece2 (P0DPD9)
- Rattus norvegicus (Rat): Ece1 (P42893)

This is EC 3.4.24.71, endothelin-converting enzyme 1.
Other names: ECE-1
Class: Hydrolases (EC 3.-.-.-) > Acting on peptide bonds (peptidases) (EC 3.4.-.-) > Metalloendopeptidases (EC 3.4.24.-)
Comments:
- Phosphoramidon-sensitive.
- Belongs to peptidase family M13.
